Organism: Homo sapiens

Ligands in cell-cell communication lists:
- CLCF1 (Cardiotrophin-like cytokine factor 1): listed by Qiao 2014
- INHBE (Inhibin beta E chain): listed by Qiao 2014

Receptor: MED12
Protein name: Mediator of RNA polymerase II transcription subunit 12